# Phosphatidylcholine Biosynthesis PC(9M5/13D5) (SMP0030315, PW031197)

Organism: Homo sapiens
Category: Metabolite Pathway / Metabolic

## Description
Phosphatidylcholines (PC) are a class of phospholipids that incorporate a phosphocholine headgroup into a diacylglycerol backbone. They are the most abundant phospholipid in eukaryotic cell membranes and has both structural and signalling roles. In eukaryotes, there exist two phosphatidylcholine biosynthesis pathways: the Kennedy pathway and the methylation pathway. The Kennedy pathway begins with the direct phosphorylation of free choline into phosphocholine followed by conversion into CDP-choline and subsequently phosphatidylcholine. It is the major synthesis route in animals. The methylation pathway involves the 3 successive methylations of phosphatidylethanolamine to form phosphatidylcholine. The first reaction of the Kennedy pathway involves the cytosol-localized enzyme choline/ethanolamine kinase catalyzing the conversion of choline into phosphocholine. Second, choline-phosphate cytidylyltransferase, localized to the endoplasmic reticulum membrane, catalyzes the conversion of phosphocholine to CDP-choline. Last, choline/ethanolaminephosphotransferase catalyzes phosphatidylcholine biosynthesis from CDP-choline. It requires either magnesium or manganese ions as cofactors. A parallel Kennedy pathway forms phosphatidylethanolamine from ethanolamine - the only difference being a different enzyme, ethanolamine-phosphate cytidylyltransferase, catalyzing the second step. Phosphatidylethanolamine is also synthesized from phosphatidylserine in the mitochondrial membrane by phosphatidylserine decarboxylase. Phosphatidylethanolamine funnels into the methylation pathway in which phosphatidylethanolamine N-methyltransferase (PEMT) then catalyzes three sequential N-methylation steps to convert phosphatidylethanolamine to phosphatidylcholine. PEMT uses S-adenosyl-L-methionine as a methyl donor.

## Proteins
Phosphatidylethanolamine N-methyltransferase (PEMT, Q9UBM1); Phosphatidylserine decarboxylase proenzyme (PISD, Q9UG56); Ethanolamine-phosphate cytidylyltransferase (PCYT2, Q99447); Choline/ethanolaminephosphotransferase 1 (CEPT1, Q9Y6K0); Choline kinase alpha (CHKA, P35790); Choline-phosphate cytidylyltransferase A (PCYT1A, P49585)

## Metabolites
Adenosine diphosphate; Adenosine triphosphate; CDP-Choline; CDP-Ethanolamine; Carbon dioxide; Choline; Cytidine monophosphate; Cytidine triphosphate; DG(9M5/13D5/0:0); Ethanolamine; Hydrogen Ion; O-Phosphoethanolamine; PC(9M5/13D5); PE(9M5/13D5); PE-NMe(9M5/13D5); PE-NMe2(9M5/13D5); PS(9M5/13D5); Phosphorylcholine; Pyrophosphate; S-Adenosylhomocysteine; S-Adenosylmethionine

## Steps
1. PS(9M5/13D5) => PE(9M5/13D5) + Carbon dioxide; catalysed by Phosphatidylserine decarboxylase proenzyme (PISD)
2. PE(9M5/13D5) + S-Adenosylmethionine => S-Adenosylhomocysteine + PE-NMe(9M5/13D5); catalysed by Phosphatidylethanolamine N-methyltransferase (PEMT)
3. PE-NMe(9M5/13D5) + S-Adenosylmethionine => S-Adenosylhomocysteine + PE-NMe2(9M5/13D5); catalysed by Phosphatidylethanolamine N-methyltransferase (PEMT); EC 2.1.1.71
4. PE-NMe2(9M5/13D5) + S-Adenosylmethionine => PC(9M5/13D5) + S-Adenosylhomocysteine; catalysed by Phosphatidylethanolamine N-methyltransferase (PEMT); EC 2.1.1.71
5. Ethanolamine + Adenosine triphosphate => Adenosine diphosphate + Hydrogen Ion + O-Phosphoethanolamine; catalysed by Choline kinase alpha (CHKA); EC 2.7.1.82
6. Cytidine triphosphate + O-Phosphoethanolamine => CDP-Ethanolamine + Pyrophosphate; catalysed by Ethanolamine-phosphate cytidylyltransferase (PCYT2); EC 2.7.7.14
7. DG(9M5/13D5/0:0) + CDP-Ethanolamine => Cytidine monophosphate + PE(9M5/13D5); catalysed by Choline/ethanolaminephosphotransferase 1 (CEPT1)
8. Choline + Adenosine triphosphate => Adenosine diphosphate + Phosphorylcholine; catalysed by Choline kinase alpha (CHKA)
9. Cytidine triphosphate + Phosphorylcholine => CDP-Choline + Pyrophosphate; catalysed by Choline-phosphate cytidylyltransferase A (PCYT1A); EC 2.7.7.15
10. DG(9M5/13D5/0:0) + CDP-Choline => Cytidine monophosphate + PC(9M5/13D5) + Hydrogen Ion; catalysed by Choline/ethanolaminephosphotransferase 1 (CEPT1)

## References
PMID 19915674, PMID 22791820, PMID 10893425, PMID 24387990, PMID 24387991, PMID 7918629, PMID 9083101, PMID 14702039